A KEGG ortholog group

[Functional classification]
  KEGG Orthology (KO) > Brite Hierarchies > Protein families: genetic information processing > Ubiquitin system
  Enzymes > 2. Transferases > 2.3  Acyltransferases > 2.3.2  Aminoacyltransferases > 2.3.2.27  RING-type E3 ubiquitin transferase
  Ubiquitin system > Ubiquitin ligases (E3) > Single Ring-finger type E3 > TRIM/RBCC proteins

The ortholog described above: tripartite motif-containing protein 31
KEGG ortholog K12011
Symbol: TRIM31
EC: 2.3.2.27

[Genes in model organisms]
  Homo sapiens (human): TRIM31
  Mus musculus (house mouse): Trim31
  Rattus norvegicus (rat): Trim31

[References]
  Sugiura T and Miyamoto K. Characterization of TRIM31, upregulated in gastric adenocarcinoma, as a novel RBCC protein. J Cell Biochem 105:1081-91 (2008) PMID:18773414
